Organism: Homo sapiens

Regulation collected from pathway and interaction resources:
- EGR1 (Early growth response protein 1) regulates transcription of [this gene product] [TransmiR; PMID 20811575]

Target: hsa-miR-642a-3p
Identifier: MIMAT0020924